Source: MetaCyc pathway diagram

Processes:
1. D-glucopyranose 6-phosphate + NADP+ => 6-phospho D-glucono-1,5-lactone + NADPH + H+
   catalysed by: Zwf (inhibited by NADPH); G6PD; glucose-6-phosphate dehydrogenase; Zwf (inhibited by ATP [outer membrane-bounded periplasmic space], D-ribulose 5-phosphate [outer membrane-bounded periplasmic space]); Zwf (inhibited by PLP, 1-fluoro-2,4-dinitrobenzene)
2. 6-phospho D-glucono-1,5-lactone + H2O => H+ + D-gluconate 6-phosphate
   catalysed by: 6PGL [endoplasmic reticulum]; 6PGL; Pgl; 6-phosphogluconolactonase [peroxisome]
3. D-gluconate 6-phosphate + NADP+ => D-ribulose 5-phosphate + CO2 + NADPH
   catalysed by: GndA; 6-phosphogluconate dehydrogenase; Gnd (inhibited by NADPH, D-ribulose 5-phosphate, ATP, β-D-fructose 1,6-bisphosphate)
4. D-ribulose 5-phosphate <=> D-xylulose 5-phosphate
   catalysed by: Rpe
5. D-xylopyranose <=> D-xylulose
   catalysed by: XylA; D-xylose isomerase (needs or is activated by Mn2+, Mg2+, Co2+)
6. ATP + D-xylulose => D-xylulose 5-phosphate + H+ + ADP
   catalysed by: DalK; D-xyulokinase; D-xylulokinase; AtlB; MtlY; XkiA (inhibited by AMP, ADP); XylB (needs or is activated by Mg2+) (inhibited by adenylyl-imidodiphosphate, 5-fluoro-xylulose); D-xylulokinase (inhibited by AMP, cyclic-AMP, ADP)
7. D-xylulose 5-phosphate + D-erythrose 4-phosphate <=> F6P + D-glyceraldehyde 3-phosphate
   catalysed by: TktA (needs or is activated by thiamine diphosphate, Mn2+) (inhibited by superoxide); TktB; TktA
8. F6P + D-erythrose 4-phosphate <=> D-sedoheptulose 7-phosphate + D-glyceraldehyde 3-phosphate
   catalysed by: TalB (inhibited by tris, aldehydo-D-arabinose 5-phosphate, phosphate, L-glyceraldehyde)
9. D-ribulose 5-phosphate <=> D-ribose 5-phosphate
   catalysed by: RpiA; RpiB (inhibited by iodoacetate); RpiA (inhibited by aldehydo-D-arabinose 5-phosphate, AMP)
10. D-ribose 5-phosphate + D-xylulose 5-phosphate <=> D-sedoheptulose 7-phosphate + D-glyceraldehyde 3-phosphate
   catalysed by: TktA (needs or is activated by thiamine diphosphate, Mg2+, Mn2+) (inhibited by aldehydo-D-arabinose 5-phosphate, 2'-methoxythiamine pyrophosphate); TktB; TktA
11. D-glyceraldehyde 3-phosphate + phosphate + NAD+ <=> 13-DPG + H+ + NADH
   catalysed by: glyceraldehyde 3-phosphate dehydrogenase (inhibited by p-chloromercuribenzoate, iodoacetamide, Hg2+, Cu2+); glyceraldehyde-3-phosphate dehydrogenase; GAPDH; Gap (inhibited by D-glyceraldehyde 3-phosphate, arsenate, L-glyceraldehyde 3-phosphate); Gap; NAD-dependent glyceraldehyde-3-phosphate dehydrogenase [chloroplast]; GAPDH (inhibited by NADH, 2,3-diphospho-D-glycerate); GapC (inhibited by phosphoenolpyruvate, ADP, β-D-fructose 1,6-bisphosphate, ATP, cyclic-AMP, AMP, NADH); glyceraldehyde 3-phosphate dehydrogenase; GapA; GapA (needs or is activated by arsenate) (inhibited by iodoacetate); testis-specific glyceraldehyde-3-phosphate dehydrogenase
12. ADP + 13-DPG <=> ATP + 3-phospho-D-glycerate
   catalysed by: phosphoglycerate kinase; cytosolic 3-phosphoglycerate kinase (inhibited by ATP); Pgk; phosphoglycerate kinase 2; plastidic 3-phosphoglycerate kinase [chloroplast] (inhibited by ATP [chloroplast]); PRP 2
13. 3-phospho-D-glycerate <=> 2-phospho-D-glycerate
   catalysed by: cytosolic cofactor-independent phosphoglycerate mutase; plastidic cofactor-independent phosphoglycerate mutase [plastid]; cytoplasmic 2,3-bisphosphoglycerate-independent phosphoglycerate mutase; GpmM; iPGM (needs or is activated by Mg2+); phosphoglycerate mutase; 2,3-bisphosphoglycerate-independent phosphoglycerate mutase 1; 2,3-bisphosphoglycerate-independent phosphoglycerate mutase 2; PgmI; Pgm (needs or is activated by Mn2+, Co2+, Mg2+)
14. 2-phospho-D-glycerate <=> H2O + phosphoenolpyruvate
   catalysed by: Eno; MSE; MBP-1; Eno (needs or is activated by Mg2+) (inhibited by fluoride, acidulated phosphate fluoride); Eno (needs or is activated by Mg2+) (inhibited by fluoride); NSE; LOS2 [cytoplasm]; Hev b9; Eno (needs or is activated by Mg2+, Mn2+) (inhibited by D-threo-isocitrate, citrate); enolase; plastidic enolase [chloroplast] (needs or is activated by Mg2+ [chloroplast]) (inhibited by 2-phosphoglycolate [chloroplast], fluoride [chloroplast], diphosphate [chloroplast], Ca2+ [chloroplast], Ni2+ [chloroplast]); Eno (needs or is activated by Mg2+) (inhibited by phosphate, fluoride); cytosolic enolase (needs or is activated by Mg2+) (inhibited by diphosphate, Ni2+, fluoride, Ca2+, 2-phosphoglycolate)
15. H+ + phosphoenolpyruvate + ADP <=> pyruvate + ATP
   catalysed by: Pyk; PykF (needs or is activated by Mg2+, K+, Ca2+, β-D-fructose 1,6-bisphosphate) (inhibited by Ca2+, ATP, GTP, succinyl-CoA); pyruvate kinase; cytosolic pyruvate kinase (needs or is activated by Mg2+, K+) (inhibited by glu, β-D-fructose 1,6-bisphosphate, ATP); CTHBP; plastidic pyruvate kinase (needs or is activated by K+ [leucoplast], Mg2+ [leucoplast], AMP [leucoplast], asp [leucoplast], trp [leucoplast], UDP [leucoplast], phosphate [leucoplast], GDP [leucoplast], CMP [leucoplast], 3-phospho-D-glycerate [leucoplast], GMP [leucoplast]) (inhibited by Ca2+ [leucoplast], fumarate [leucoplast], Ni2+ [leucoplast], ATP [leucoplast], citrate [leucoplast], oxalate [leucoplast]); pyruvate kinase R/L; PykF (needs or is activated by Mg2+, Mn2+, K+, β-D-fructose 1,6-bisphosphate, ammonium) (inhibited by phosphate); plastidic pyruvate kinase (pyruvate kinase β subunit, pyruvate kinase α subunit) (needs or is activated by K+ [plastid], Mg2+ [plastid], D-gluconate 6-phosphate [plastid]) (inhibited by oxalate [plastid], citrate [plastid], 2-oxoglutarate [plastid]); Pyk (needs or is activated by phosphoenolpyruvate, Mn2+, Co2+, Mg2+); pyruvate kinase (needs or is activated by Mn2+, Mg2+, β-D-fructose 1,6-bisphosphate, glucose-1,6-bisphosphate, cyclic-AMP) (inhibited by ala, Ca2+, ADP, ATP); cytosolic pyruvate kinase (needs or is activated by asp, Mg2+, K+) (inhibited by rutin, glu, quercetin, oxalate); PykA (needs or is activated by Mg2+, K+, AMP, D-ribose 5-phosphate, D-glucose 6-phosphate) (inhibited by phosphate); Pyk (needs or is activated by β-D-fructose 1,6-bisphosphate, Mg2+)
16. NAD+ + (R)-lactate <=> NADH + pyruvate + H+
   catalysed by: 182520; LdhA (needs or is activated by 2-oxobutanoate, pyruvate) (inhibited by oxamate, ATP); VanH; D-lactate dehydrogenase (inhibited by ATP, azide, 2,4-dinitrophenol, Mg2+, EDTA, hydroxylamine, arsenate); D-lactate dehydrogenase; LdhD
17. H+ + NADH + pyruvate <=> NAD+ + (S)-lactate
   catalysed by: Ldh; L-lactate dehydrogenase (needs or is activated by β-D-fructose 1,6-bisphosphate); lactate dehydrogenase / imidazole-lactate dehydrogenase; Ldh (needs or is activated by NAD+, β-D-fructose 1,6-bisphosphate) (inhibited by ADP, D-gluconate 6-phosphate, ATP, DHAP); Ldh (needs or is activated by β-D-fructose 1,6-bisphosphate) (inhibited by Zn2+, Cd2+, Mn2+, Co2+); Ldh (needs or is activated by β-D-fructose 1,6-bisphosphate) (inhibited by oxamate); L-lactate dehydrogenase (needs or is activated by 3-phospho-D-glycerate, glycerol 2-phosphate) (inhibited by NAD+, phosphoenolpyruvate, ADP, ATP, UTP, GTP, oxalate)

This is the pathway superpathway of glucose and xylose degradation

Identifier: PWY-6901
